Organism: Methanocella arvoryzae (strain DSM 22066 / NBRC 105507 / MRE50)

Sub-pathway: DL-2,6-diaminopimelate from LL-2,6-diaminopimelate
Step 1 of 1: Diaminopimelate epimerase, gene dapF (UNCMA_11190), UniProt Q0W3B6, EC 5.1.1.7
  (2S,6S)-2,6-diaminopimelate = meso-2,6-diaminopimelate [RHEA:15393]
  Location: Cytoplasm
  Evidence for the pathway: by sequence model

Pathway: L-lysine biosynthesis via DAP pathway (amino-acid biosynthesis) in Methanocella arvoryzae (strain DSM 22066 / NBRC 105507 / MRE50).
